MNXR137293: Model-specific reaction, involved in sphingoglycolipid metabolism

Reaction: Long-chain acyl-CoA (MNXM1106157) = C26-CoA (MNXM145631)
Not balanced or not checked.

The same reaction in each source database:
- ModelSEED rxn13023 (Model-specific reaction, involved in sphingoglycolipid metabolism; LongAcyl): C26-CoA = Long-chain acyl-CoA
